# pentose phosphate pathway (non-oxidative branch) (NONOXIPENT-PWY)

Organism: Pseudomonas aeruginosa PAO1
Source: PAMDB

## Proteins
Transaldolase B (talB, PA2796); Ribulose-phosphate 3-epimerase (rpe, PA0607); Ribose-5-phosphate isomerase A (rpiA, PA0330)

## Metabolites
D-erythrose 4-phosphate; D-glyceraldehyde 3-phosphate; D-xylulose 5-phosphate; D-ribulose 5-phosphate; β-D-fructofuranose 6-phosphate; D-sedoheptulose 7-phosphate